SHOC2 (Homo sapiens): relations recorded in PhosphoSitePlus

SHOC2 has its phosphorylation controlled by MAPK1 [PMID 30865892]; MAPK3 [PMID 30865892]; PRKCA [PMID 25159151, 29383184]; PRKCD [PMID 25159151, 29383184].